Upacicalcet
KEGG drug group DG03311

## Members
- D12918  Upacicalcet (USAN/INN)
- D11564  Upacicalcet sodium hydrate (JAN)  <JP>
- D12917  Upacicalcet sodium (USAN)
